rbp7b, retinol binding protein 7b, cellular (Danio rerio)
=========================================================

Lipid-related gene in the LIPID MAPS Proteome Database (LMP012152). Gene ID 569308. UniProt B3DHK5.

Synonyms: rbp7; zgc:194638; zgc:194658
Similarity: Belongs to the calycin superfamily. Fatty-acid binding protein (FABP) family.
GO function: lipid binding (IEA); transporter activity (IEA)
Domains: Calycin; Calycin-like; Cytosolic fatty-acid binding; Lipocalin/cytosolic fatty-acid binding domain